Curated chemical-gene interactions, Comparative Toxicogenomics Database
Organism: Danio rerio

Effects on cell and tissue processes:
- the compound affects cartilage development, in Face, Cartilage (PMID 33581288)
- the compound affects cranial skeletal system development, in Face, Cartilage (PMID 33581288)

Compound: pivalyloxymethyl butyrate (MeSH C070441)
